Organism: Burkholderia lata (strain ATCC 17760 / DSM 23089 / LMG 22485 / NCIMB 9086 / R18194 / 383)

Sub-pathway: L-glutamate and succinate from L-arginine
Step 2 of 5: N-succinylarginine dihydrolase, gene astB (Bcep18194_A4295), UniProt Q39I24, EC 3.5.3.23
  N(2)-succinyl-L-arginine + 2 H2O + 2 H(+) = N(2)-succinyl-L-ornithine + 2 NH4(+) + CO2 [RHEA:19533]
  Function: Catalyzes the hydrolysis of N(2)-succinylarginine into N(2)-succinylornithine, ammonia and CO(2).
  Evidence for the pathway: by sequence model
Step 4 of 5: N-succinylglutamate 5-semialdehyde dehydrogenase, gene astD (Bcep18194_A4294), UniProt Q39I25, EC 1.2.1.71
  N-succinyl-L-glutamate 5-semialdehyde + NAD(+) + H2O = N-succinyl-L-glutamate + NADH + 2 H(+) [RHEA:10812]
  Evidence for the pathway: by sequence model
Step 5 of 5: Succinylglutamate desuccinylase, gene astE (Bcep18194_A4296), UniProt Q39I23, EC 3.5.1.96
  N-succinyl-L-glutamate + H2O = L-glutamate + succinate [RHEA:15169]
  Cofactors: Zn(2+)
  Evidence for the pathway: by sequence model

Pathway: L-arginine degradation via AST pathway (amino-acid degradation) in Burkholderia lata (strain ATCC 17760 / DSM 23089 / LMG 22485 / NCIMB 9086 / R18194 / 383).
